Pathway figure: Signaling pathways of cytokines in GnRH neurons
Paper: Signaling of Cytokines is Important in Regulation of GnRH Neurons. Sheng Wu, et al. Mol Neurobiol. ;45(1):119-125. PMC4711368, F4
Text mining of the figure suggests these Homo sapiens genes: CNTF, IL1B, LIF

Caption: Signaling pathways of cytokines in GnRH neurons. Il-1, TNFα inhibited GnRH secretion, and/or mRNA expression. LIF and CNTF stimulate GnRH secretion and/or mRNA expression. The dashed line representing this signaling pathway is not explored yet, solid line representing this signaling cascade has been proved in GnRH neurons, and inverted T represents inhibition; heavy black arrow represents stimulation
